GalR regulon
Streptococcus suis 05ZYH33, RegPrecise 3

Biological process: Galactose utilization
Effector: Galactose
Regulator family: LacI
Regulator locus tag: SSU05_0359
Regulog: GalR - Streptococcaceae
Regulator type: Transcription factor
Regulation mode: repressor
Size: 3 genes in 2 operons
Method: comparative genomics reconstruction; positions are relative to the first gene's start codon

Regulated operons:
- galK-galT. Site: AATAATTTAGTAAAAATAT at -81 (score 5.7). Genes: galK (SSU05_0360): Galactokinase (EC 2.7.1.6); galT (SSU05_0361): Galactose-1-phosphate uridylyltransferase (EC 2.7.7.10).
- galR. Site: ATATTTTTACTAAATTATT at -190 (score 5.7). Genes: galR (SSU05_0359): Galactose utilization transcriptional regulator GalR, LacI family.
